Pathway figure: Metabolic pathway impact analysis using MetaboAnalyst 3.0 program
Paper: Exome sequencing and metabolomic analysis of a chronic kidney disease and hearing loss patient family revealed RMND1 mutation induced sphingolipid metabolism defects. Nagwa E.A. Gaboon, et al. Saudi J Biol Sci. 2020 Jan;27(1):324-334. PMC6933272, F5

Caption: Metabolic pathway impact analysis using MetaboAnalyst 3.0 program. The impact value is scaled between 0.0 and 0.5. The sphingolipid metabolites showed the highest impact value (0.5) compared to other metabolic compounds.
